Reaction: an [acetyl-CoA carboxylase]-O-phospho-L-serine (MNXM1562672) + H2O (WATER) = an [acetyl CoA-carboxylase] L-serine (MNXM1562673) + phosphate (MNXM9)
Mass and charge balanced.

The same reaction in each source database:
- MetaCyc: an [acetyl-CoA carboxylase]-O-phospho-L-serine + H2O => an [acetyl CoA-carboxylase] L-serine + phosphate

Names: [acetyl-CoA carboxylase]-phosphatase
EC numbers: 3.1.3.44 ([acetyl-CoA carboxylase]-phosphatase)
Source identifiers: MetaCyc ACETYL-COA-CARBOXYLASE-PHOSPHATASE-RXN
MetaNetX MNXR115661
